CCND2: pathway-derived functional interactions
Reactome functional interaction network. Organism: Homo sapiens.

CCND2 acts on [activation, same complex, shared input] CDKN2A.
CCND2 acts on [activation] SUV39H1.
CCND2 acts on [catalysis] E2F4, E2F5, RBL1, RBL2.
CCND2 inhibits (-) [inhibition] CDKN1A, CDKN1B.
CCND2 is acted on by [catalysis] CCNH, CDK7, MNAT1.
CCND2 is acted on by [expression control] FLI1, STAT5A, USF1, USF2.
CCND2 is functionally linked, without direction, to [activation, catalysis, inhibition] RB1, TFDP1.
CCND2 is functionally linked, without direction, to [activation, inhibition] E2F1, E2F2, E2F3, HDAC1.
CCND2 is functionally linked, without direction, to [catalysis, inhibition] TFDP2.
CCND2 is functionally linked, without direction, to [same complex, same reaction] CDK4, CDK6.
CCND2 is functionally linked, without direction, to [same reaction] CCND1, CCND3, CCNE1, CCNE2, CDK2.